Type: protein
Organism: Homo sapiens

Curated causal relations that act on it:
- NF1 (Neurofibromin) up-regulates [this protein] (indirect).
  Evidence (PMID 24431436; Homo sapiens): Nf1encodes neurofibromin, a protein with multiple functions including ras inactivation (ras gtpase-activating protein or rasgap) and adenylyl cyclase (ac) activation

Regulated entity: ADCY2
Identifier: Q08462
Protein name: Adenylate cyclase type 2